LILRB2: pathway-derived functional interactions
Reactome functional interaction network. Organism: Homo sapiens.

LILRB2 is functionally linked, without direction, to [same complex, shared input] B2M.